gabazine
Homo sapiens, Comparative Toxicogenomics Database, MeSH C049853

Interactions in context:
- gabazine affects the reaction [tetrabromobisphenol A promotes the reaction [gamma-Aminobutyric Acid results in increased activity of [GABRA1 protein binds to GABRB2 protein binds to GABRG2 protein]]] (PMID 22547355)
